A lipid-related gene of Caenorhabditis elegans (LIPID MAPS Proteome Database).

Catalytic Activity: ATP + H(2)O + phospholipid(Side 1) = ADP + phosphate + phospholipid(Side 2).
GO function: ATP binding (IEA); cation-transporting ATPase activity (IEA); magnesium ion binding (IEA); phospholipid-translocating ATPase activity (IEA)
GO process: sterol metabolic process (IGI)
GO component: integral component of membrane (IEA)
Domains: ATPase_P-typ_transduc_dom_A; Cation_transp_P_typ_ATPase; HAD-like domain; P-type ATPase, cytoplasmic domain N; P-type ATPase, phosphorylation site; P-type ATPase, subfamily IV; Phospholipid-transporting P-type ATPase

The entry described above is tat-3, Protein TAT-3 (Caenorhabditis elegans).